(-)-endo-alpha-Bergamotene
KEGG compound C19735

[Properties]
  Formula: C15H24
  Exact mass: 204.1878
  Mol weight: 204.35

[Reactions]
  2-cis,6-cis-Farnesyl diphosphate <=> (-)-endo-alpha-Bergamotene + Diphosphate (R09607, EC 4.2.3.54)

[Classification]
  Phytochemical compounds > Terpenoids > Sesquiterpenoids (C15) > Bisabolanes

[Cross-references]
  PubChem: 135626202
  KNApSAcK: C00029970
